Early stripe melanocyte differentiation enabled by dennd5a Drer
GO-CAM causal activity model. Organism: Danio rerio.
Gene products: dennd5a

Activities:
1. activity of dennd5a [mutant phenotype: PMID 34906508]
   is causally upstream of or within early stripe melanocyte differentiation [mutant phenotype: PMID 34906508]
Other statements:
- dennd5a
- early stripe melanocyte differentiation
- molecular_function